Relations of Homo sapiens PTMAP7 in Comparative Toxicogenomics Database, through Pathway Commons

PTMAP7 is affected by cobalt dichloride [PMID 19376846]; kojic acid [PMID 16595896].